Caption: Simplified illustration of the physiological pathways used for H2 production in Chlamydomonas (Adapted from The Chlamydomonas Sourcebook []). The two photoproduction pathways involving PSII and PSI under the light period are showed in black. Electrons excited to higher energy (low potential) by PSI are able to reduce ferredoxin (FDX), the physiological electron donor to hydrogenase. Both the PSII-dependent and NPQR-dependent (red) pathways require reduction of the PQ pool and PSI activity. In the case of the PSII-independent pathway (reactions in red), reducing power formed by the catabolism of organic substrates is used for reduction of the PQ pool. During dark fermentation the oxidation of pyruvate catalysed by PFR (green reactions) is used to reduce ferredoxin and putatively mediates the observed production of H2 in the dark. White reactions show the parallel main fermentative products from pyruvate, competing with H2. Dashed arrows show linear and cyclic electron flow.
Paper: AlgaGEM – a genome-scale metabolic reconstruction of algae based on the Chlamydomonas reinhardtii genome. Cristiana Gomes de Oliveira Dal’Molin, et al. BMC Genomics. 2011;12(Suppl 4):S5-S5. PMC3287588, F3
Pathway figure: Simplified illustration of the physiological pathways used for H2 production in Chlamydomonas (Adapted from The Chlamydomonas Sourcebook )
